RHEA:84887: 4-O-methyl-alpha-D-glucuronosyl-(1->2)-beta-D-xylosyl-(1->4)-beta-D-xylosyl-(1->4)-beta-D-xylose + H2O = beta-D-xylotriose + 4-O-methyl-beta-D-glucuronate

Left side:
- 4-O-methyl-alpha-D-glucuronosyl-(1->2)-beta-D-xylosyl-(1->4)-beta-D-xylosyl-(1->4)-beta-D-xylose [α-D-GlcpA4Me-(1→2)-β-D-Xylp-(1→4)-β-D-Xylp-(1→4)-β-D-Xylp(1−)]: CHEBI:234015; formula C22H35O19, charge -1; SMILES CO[C@H]1[C@H](O)[C@@H](O)[C@@H](O[C@H]2[C@H](O[C@@H]3CO[C@@H](O[C@@H]4CO[C@@H](O)[C@H](O)[C@H]4O)[C@H](O)[C@H]3O)OC[C@@H](O)[C@@H]2O)O[C@@H]1C(=O)[O-]
- H2O [water]: CHEBI:15377; formula H2O, charge 0; SMILES O
Right side:
- beta-D-xylotriose [β-D-Xylp-(1→4)-β-D-Xylp-(1→4)-β-D-Xylp]: CHEBI:62797; formula C15H26O13, charge 0; SMILES O[C@@H]1[C@@H](O)[C@H](O[C@@H]2CO[C@@H](O[C@@H]3CO[C@@H](O)[C@H](O)[C@H]3O)[C@H](O)[C@H]2O)OC[C@H]1O
- 4-O-methyl-beta-D-glucuronate [4-O-methyl-β-D-glucuronate]: CHEBI:234000; formula C7H11O7, charge -1; SMILES CO[C@H]1[C@H](O)[C@@H](O)[C@H](O)O[C@@H]1C(=O)[O-]
Reaction SMILES (left to right): CO[C@H]1[C@H](O)[C@@H](O)[C@@H](O[C@H]2[C@H](O[C@@H]3CO[C@@H](O[C@@H]4CO[C@@H](O)[C@H](O)[C@H]4O)[C@H](O)[C@H]3O)OC[C@@H](O)[C@@H]2O)O[C@@H]1C(=O)[O-].[H]O[H]>>O[C@@H]1[C@@H](O)[C@H](O[C@@H]2CO[C@@H](O[C@@H]3CO[C@@H](O)[C@H](O)[C@H]3O)[C@H](O)[C@H]2O)OC[C@H]1O.CO[C@H]1[C@H](O)[C@@H](O)[C@H](O)O[C@@H]1C(=O)[O-]
Status: approved, chemically balanced.
Gene Ontology function: GO:0046559 alpha-glucuronidase activity
Specific form of: an alpha-D-glucuronoside + H2O = D-glucuronate + an alcohol (RHEA:20005)

Enzymes curated in Swiss-Prot (2 proteins, 2 organisms):
- Cellvibrio japonicus (strain Ueda107) (Pseudomonas fluorescens subsp. cellulosa): agu67A, Alpha-glucuronidase (B3PC73; physiological direction left-to-right; experimental; PMID:11937059, PMID:12169619)
- Geobacillus stearothermophilus (Bacillus stearothermophilus): aguA, Alpha-glucuronidase (Q09LY5; physiological direction left-to-right; experimental; PMID:11358519, PMID:14573597)

Literature: PMID:11937059, PMID:14573597
